Kinetic measurements of one enzymatic reaction
Escherichia coli: 6-phospho-beta-glucosidase (EC 3.2.1.86).
  forward direction; rate law Michaelis-Menten; recombinant; pH 7.5, 25 °C; kcat/Km(4-Nitrophenyl beta-D-glucopyranoside 6-phosphate) 7.29e+05 M^-1 s^-1, Km(4-Nitrophenyl beta-D-glucopyranoside 6-phosphate) 8e-05 M, kcat 58 s^-1
Escherichia coli: 6-phospho-beta-glucosidase (EC 3.2.1.86), chbF (P17411). Source: Cellobiose-6-phosphate hydrolase (CelF) of Escherichia coli: characterization and assignment to the unusual family 4 of glycosylhydrolases (PMID 10572139).
  forward direction; cofactor Mn2+, NAD+; rate law Michaelis-Menten; recombinant; pH 7.5, 37 °C; concentration(NAD+) 0.001 M, Km(4-Nitrophenyl beta-D-glucopyranoside 6-phosphate) 0.00044 ± 4e-05 M, concentration(unknown compound) 0.376 mg/ml, concentration(4-Nitrophenyl beta-D-glucopyranoside 6-phosphate) 0.0005 to 0.004 M, Vmax 2.217e-05 ± 8.333e-07 mol s^-1 g^-1, concentration(Mn2+) 0.001 M
Lactobacillus casei: 6-phospho-beta-galactosidase (EC 3.2.1.85).
  forward direction; rate law Michaelis-Menten; recombinant; pH 7.5, 25 °C; kcat 2 s^-1, kcat/Km(4-Nitrophenyl beta-D-glucopyranoside 6-phosphate) 3000 M^-1 s^-1, Km(4-Nitrophenyl beta-D-glucopyranoside 6-phosphate) 0.0006 M
Lactococcus lactis subsp. lactis: 6-phospho-beta-galactosidase (EC 3.2.1.85).
  forward direction; rate law Michaelis-Menten; recombinant; pH 7.5, 25 °C; Km(4-Nitrophenyl beta-D-glucopyranoside 6-phosphate) 0.0001 M, kcat 5 s^-1, kcat/Km(4-Nitrophenyl beta-D-glucopyranoside 6-phosphate) 5e+04 M^-1 s^-1
Lactococcus lactis subsp. lactis: 6-phospho-beta-galactosidase (EC 3.2.1.85), lacG (P11546). Source: Engineering the active center of the 6-phospho-beta-galactosidase from Lactococcus lactis (PMID 10906347).
  forward direction; recombinant; pH 7.5, 22 °C; kcat 0.0006083 ± 1.867e-05 s^-1, kcat/Km(4-Nitrophenyl beta-D-glucopyranoside 6-phosphate) 0.2033 ± 0.01367 M^-1 s^-1, concentration(4-Nitrophenyl beta-D-glucopyranoside 6-phosphate) 4e-05 to 0.002 M, Km(4-Nitrophenyl beta-D-glucopyranoside 6-phosphate) 0.00299 ± 0.00011 M
  forward direction
Staphylococcus aureus: 6-phospho-beta-galactosidase (EC 3.2.1.85).
  forward direction; rate law Michaelis-Menten; recombinant; pH 7.5, 25 °C; kcat/Km(4-Nitrophenyl beta-D-glucopyranoside 6-phosphate) 1e+04 M^-1 s^-1, Km(4-Nitrophenyl beta-D-glucopyranoside 6-phosphate) 0.0004 M, kcat 4 s^-1
Thermotoga maritima: 6-phospho-beta-glucosidase (EC 3.2.1.86), bglT (Q9X108). Source: An unusual mechanism of glycoside hydrolysis involving redox and elimination steps by a family 4 beta-glycosidase from Thermotoga maritima (PMID 15237973).
  forward direction; activated by NAD+, Mn2+; rate law Michaelis-Menten; recombinant; pH 7.5, 50 °C; Km(4-Nitrophenyl beta-D-glucopyranoside 6-phosphate) 4.1e-05 M, kcat 1.9 s^-1, concentration(NAD+) 1e-06 M, concentration(unknown compound) 0.00287 mg/ml, concentration(Mn2+) 0.001 M
Thermotoga maritima: 6-phospho-beta-glucosidase (EC 3.2.1.86), bglT (Q9X108). Source: NAD+ and metal-ion dependent hydrolysis by family 4 glycosidases: structural insight into specificity for phospho-beta-D-glucosides (PMID 15670594).
  forward direction; rate law Michaelis-Menten; recombinant; pH 7.5, 50 °C; kcat 1.9 s^-1, concentration(unknown compound) 0.00287 mg/ml, Km(4-Nitrophenyl beta-D-glucopyranoside 6-phosphate) 4.1e-05 M

Reaction: H2O + 4-Nitrophenyl beta-D-glucopyranoside 6-phosphate <-> D-Glucose 6-phosphate + p-Nitrophenol (SABIO-RK)
MetaNetX Reaction: MNXR132991